Regulon: T-box(Cys) regulon
Species: Clostridium sp. SS2/1
Database: RegPrecise 3
Biological process: Amino acid metabolism
Effector: Cys-tRNA
Regulator family: RF00230
Regulog: T-box(Cys) - Clostridiaceae
Regulator type: RNA regulatory element
Size: 2 genes in 1 operons
Method: comparative genomics reconstruction; positions are relative to the first gene's start codon

Regulated operons:
- cysE-cysS. Element: TAAATGCAATGAACA... at -225 (score 102). Genes: cysE (CLOSS21_00208): Serine acetyltransferase (EC 2.3.1.30); cysS (CLOSS21_00209): Cysteinyl-tRNA synthetase (EC 6.1.1.16).
